MNXR204102: reaction in the MetaNetX namespace

Reaction: 2-Amino-1,3,4-octadecanetriol + R total = Phytoceramide + H2O
Not balanced or not checked.
Compounds:
- 2-Amino-1,3,4-octadecanetriol (MNXM1370041; chebi:177499), C18H39NO3, charge 0, SMILES CCCCCCCCCCCCCCC(O)C(O)C(N)CO
- R total (MNXM1563866; vmhM:Rtotal), CO2*, charge -1, SMILES [*]C(=O)[O-]
- Phytoceramide (MNXM1564067; vmhM:phcrm_hs), C19H38NO4*, charge 0, SMILES [*]C(=O)NC(CO)[C@H](O)C(O)CCCCCCCCCCCCCC
- H2O (WATER; mnx:WATER), H2O, charge 0, SMILES [H]O[H]

The same reaction in each source database:
- VMH ACER23g: Water + Phytoceramide => R total + Phytosphingosine
- VMH ACER31r: Water + Phytoceramide => R total + Phytosphingosine
